Organism: Homo sapiens
Source: LM22 leukocyte signature matrix

Signature genes expressed highest in this cell type (24):
CCL20 PRG2 RGS13 CCL1 CXCL3 NTRK1 TPSAB1 HDC CSF2 IL1B IL1A CMA1 NOX3 SLC12A8 ATP8B4 IL5 CCL7 AZU1 TEC MARCHF3 MYB LINC00597 IL33R IL18R1

Cell type: Mast cells activated
